MNXR145578: R02127

Reaction: all-trans-retinal (MNXM1364167) = Metarhodopsin (MNXM735304)
Not balanced or not checked.
Compounds:
- all-trans-retinal (MNXM1364167; chebi:17898), C20H28O, charge 0, SMILES CC1=C(/C=C/C(C)=C/C=C/C(C)=C/C=O)C(C)(C)CCC1
- Metarhodopsin (MNXM735304; seedM:cpd03512), C20H28*, charge 0, SMILES [*]=C/C=C(C)/C=C/C=C(C)/C=C/C1=C(C)CCCC1(C)C

The same reaction in each source database:
- ModelSEED rxn01533 (R02127): Retinal = Metarhodopsin
